An enzyme

## Reaction
- L-serine + pyruvate = 3-hydroxypyruvate + L-alanine

## Reactions in KEGG
- L-Serine + Pyruvate <=> Hydroxypyruvate + L-Alanine (R00585)

## Substrates
- L-serine; pyruvate

## Products
- 3-hydroxypyruvate; L-alanine

## Pathways
- Glycine, serine and threonine metabolism (map00260)
- Metabolic pathways (map01100)

This enzyme is serine---pyruvate transaminase.
EC 2.6.1.51
Class: Transferases > Transferring nitrogenous groups > Transaminases
Systematic name: L-serine:pyruvate aminotransferase
Also called: SPT; hydroxypyruvate:L-alanine transaminase

## Comment
- A pyridoxal-phosphate protein. The liver enzyme may be identical with EC 2.6.1.44 alanine-glyoxylate transaminase.

## Orthologs
- alanine-glyoxylate transaminase / serine-glyoxylate transaminase / serine-pyruvate transaminase (AGXT, K00830): human AGXT; budding yeast AGX1; Arabidopsis AGT
- serine---pyruvate transaminase (K13290)

## History
- EC 2.6.1.51 created 1972

## References
- Cheung GP et al. Comparative studies of enzymes related to serine metabolism in higher plants. Plant Physiol 43:1813-20 (1968) PMID:5699148
- Kretovich VL and Stepanovich KM. [The synthesis of serine from hydroxypyruvate in plants.]. Dokl Akad Nauk SSSR 139:488-490 (1961)
- SALLACH HJ. Formation of serine hydroxypryuvate and L-alanine. J Biol Chem 223:1101-8 (1956) PMID:13385257
